A compound

Properties:
Formula: C5H12O11P2
Exact mass: 309.9855
Mol weight: 310.09

Reactions:
ATP + D-Ribose 5-phosphate <=> ADP + this compound (R01050, EC 2.7.1.18)
this compound + ATP <=> 5-Phospho-alpha-D-ribose 1-diphosphate + ADP (R06836, EC 2.7.4.23)
alpha-D-Ribose 1-phosphate <=> this compound (R06837)
alpha-D-Ribose 1,2-cyclic phosphate 5-phosphate + H2O <=> this compound (R10205, EC 3.1.4.55)
this compound <=> D-Ribulose 1,5-bisphosphate (R10555, EC 5.3.1.29)
AMP + Orthophosphate <=> Adenine + this compound (R10836, EC 2.4.2.57)
CMP + Orthophosphate <=> Cytosine + this compound (R10837, EC 2.4.2.57)
UMP + Orthophosphate <=> Uracil + this compound (R10838, EC 2.4.2.57)
ADP + alpha-D-Ribose 1-phosphate <=> AMP + this compound (R11535, EC 2.7.1.212)
alpha-D-Ribose 1-phosphate + ATP <=> this compound + ADP (R13089, EC 2.7.1.239)

Pathways:
Pentose phosphate pathway (map00030)
Phosphonate and phosphinate metabolism (map00440)
Metabolic pathways (map01100)

Modules:
Pentose bisphosphate pathway (nucleoside degradation), archaea, nucleoside/NMP => 3-PGA/glycerone phosphate (M00968)

Name of this compound: D-Ribose 1,5-bisphosphate
KEGG compound C01151
Also called: Ribose 1,5-bisphosphate; alpha-D-Ribose 1,5-bisphosphate

Cross-references:
PubChem: 4380
ChEBI: 17994 68819
PDB-CCD: RI2[PDBj]
J-GLOBAL: J531.560C
